Pathway figure: Compound 1G with the intermediate signaling pathway
Paper: Virtual screening, Docking, ADMET and System Pharmacology studies on Garcinia caged Xanthone derivatives for Anticancer activity. Sarfaraz Alam, et al. Sci Rep. 2018;8:5524. PMC5883056, F8
Automatic matches of the figure's words to Homo sapiens gene names (unchecked): EGFR, EGF, SP1, ESR1, SKP2, COMT, SKP1
Automatic matches of the figure's words to Mus musculus gene names (unchecked): Egfr, Egf, Sp1, Esr1, Skp2, Myc, Comt, Pd, Ad, Skp1

Caption: Represneting the ‘on’ and ‘off’ target of the compound 1G with the intermediate signaling pathway. The mechanism of the compound is also describe.
